PAK4: pathway-derived functional interactions
Reactome functional interaction network. Organism: Homo sapiens.

- PAK4 acts on [activation] BRAF, RAF1.
- PAK4 acts on and is acted on by [activation, same complex, shared input] RAC1.
- PAK4 acts on and is acted on by [activation] CDC42.
- PAK4 is acted on by [activation] F2RL2, PARD6A, PRKCE, SRC, YES1.
- PAK4 is functionally linked, without direction, to [same complex, same reaction] CHRM1, CHRNA1.
- PAK4 is functionally linked, without direction, to [same complex, shared input] GAB1, HGF, LAMA3, LAMA5, LAMC1, LAMC2, MET, RAC2, RAPSN, RHOH, RHOU.
- PAK4 is functionally linked, without direction, to [same complex] AGRN, ARHGEF6, ARHGEF7, DAG1, DMD, ITGB1, JAK2, MUSK.
- PAK4 is functionally linked, without direction, to [shared input] FGF1, FGFR2, GRB2.